MNXR151562: SHCHCSYNTH-RXN.c

Reaction: pyruvate + thiamine diphosphate + (1R,6R)-6-hydroxy-2-succinyl-cyclohexa-2,4-diene-1-carboxylate = isochorismate + Succinate semialdehyde-thiamin diphosphate anion
Not balanced or not checked.

The same reaction in each source database:
- ModelSEED rxn03398 (SHCHCSYNTH-RXN.c; 2-succinyl-6-hydroxy-2,4-cyclohexadiene 1-carboxylate synthase; 2-succinyl-6-hydroxy-2-4-cyclohexadiene1-carboxylatesynthase): Isochorismate + Succinatesemialdehyde-thiamindiphosphateanion = Pyruvate + TPP + SHCHC
